Pathway figure: Gonadotropin-releasing hormone (GnRH) receptor signal transduction in human cancers
Paper: The Role of Gonadotropin-Releasing Hormone in Cancer Cell Proliferation and Metastasis. Carsten Gründker, et al. Front Endocrinol (Lausanne). 2017;8:187. PMC5543040, F1
Possible Homo sapiens genes, matched automatically to the figure's text: EGF, TAM, EGFR, GNRHR, SRC, BAX, CCND1, JUND, BRCA1
Possible Mus musculus genes, matched automatically to the figure's text: Egf, hb, Egfr, Gnrhr, Src, Bax, ac, Ccnd1, Jund, Brca1

Caption: Gonadotropin-releasing hormone (GnRH) receptor signal transduction in human cancers. Binding of GnRH or GnRH-II agonists to GnRH receptor causes G-protein αi-mediated activation of phosphotyrosine phosphatase (PTP), resulting in dephosphorylation of activated EGF receptor (EGF-R) and inhibition of EGF-R signal transduction. GnRH antagonists also show GnRH receptor-induced PTP activation. GnRH-induced activation of PTP also inhibits G-protein βγ subunit-mediated Src/MMP/HB-EGF signaling cascade of GPER and inhibits E2-induced proliferation in ERα-negative breast cancer cells. In addition, GnRH agonists activate the JNK/activator protein-1 (AP-1) pathway independent of known AP-1 activators, protein kinase C, or mitogen-activated protein kinase, resulting in an increased G0/1 phase of cell cycle and decreased DNA synthesis. GnRH-II antagonists induce apoptosis in human breast, endometrial, and ovarian cancer cells through activation of the intrinsic apoptotic pathway.
